MNXR195105: cyclohexane-1-carbonyl-CoA dehydrogenase (electron-transfer flavoprotein)

Reaction: Ferricenium hexafluorophosphate (MNXM162427) + cyclohexane-1-carbonyl-CoA (MNXM5111) = Ferrocenium hexafluorophosphate (MNXM162428) + cyclohex-1-ene-1-carbonyl-CoA (MNXM3956)
Not balanced or not checked.
EC numbers: 1.3.8.11 (cyclohexane-1-carbonyl-CoA dehydrogenase (electron-transfer flavoprotein))

The same reaction in each source database:
- SABIO-RK 15716: Cyclohexane-1-carboxyl-CoA + Ferricenium hexafluorophosphate = Cyclohex-1-ene-1-carboxyl-CoA + Ferrocenium hexafluorophosphate
